Organism: Cryptosporidium hominis TU502
Source: Library of Apicomplexan Metabolic Pathways (LAMP)

Enzymes:
- Mannitol dehydrogenase; EC Number: 1.1.1.255; Gene id: Chro.50110
- Hexokinase; EC Number: 2.7.1.1; Gene id: Chro.60435
- Mannose-1-phosphate guanylyltransferase; EC Number: 2.7.7.13; Gene id: Chro.20192
- Mannose-6-phosphate isomerase; EC Number: 5.3.1.8; Gene id: Chro.80224
- Phosphomannomutase; EC Number: 5.4.2.8; Gene id: Chro.40115

Pathway name: Mannose and fructose metabolism

The mannose and fructose metabolism pathway presented here is different from the pathway for Toxoplasma gondii in two aspects. This pathway utilises fructose, a hexose (may be from host) and fructose-6-phosphate, a glycolysis intermediate for the production of important nucleotide sugar GDP-D-mannose in Cryptosporidium species. This is an essential substrate for glycosylphosphatidylinositol (GPI) anchor biosynthesis and synthesis of the anchors for N-glycans (N-glycans biosynthesis). GDP-L-fucose is also synthesised in T. gondii and Plasmodium falciparum, which is missing in Cryptosporidium species. The enzyme mannitol dehydrogenase was identified in all three Cryptosporidium genomes, which is absent in T. gondii gene models. No other enzymes involved in mannitol metabolism were identified so far in these genomes.

Sources and fates of metabolites:
- substrate beta-D-Fructose-6P, from Glycolysis
- product GDP-D-Mannose, used in N-glycan biosynthesis
- substrate beta-D-Fructose, from Starch metabolism, Host
- substrate D-Mannose, from Host
- product D-Mannitol, used in ?
